Reaction: H2O + O2 + N1-Acetylspermine <-> H2O2 + 3-Aminopropanal + N1-Acetylspermidine (SABIO-RK)